MNXR164172: albendazole monooxygenase (hydroxylating)

Reaction: hydroxyalbendazole (MNXM1100493) + an oxidized flavin (MNXM729100) + H2O (WATER) = albendazole (MNXM3531) + a reduced flavin (MNXM728238) + O2 (MNXM735438)
Not balanced or not checked.
Compounds:
- hydroxyalbendazole (MNXM1100493; chebi:140182), C12H15N3O3S, charge 0, SMILES COC(=O)NC1=NC2=CC(SCCCO)=CC=C2N1
- an oxidized flavin (MNXM729100; chebi:60531), C12H8N4O2*, charge -1, SMILES [*]N1C2=CC(C)=C(C)C=C2N=C2C(=O)[N-]C(=O)N=C21
- H2O (WATER; mnx:WATER), H2O, charge 0, SMILES [H]O[H]
- albendazole (MNXM3531; chebi:16664), C12H15N3O2S, charge 0, SMILES CCCSC1=CC=C2NC(NC(=O)OC)=NC2=C1
- a reduced flavin (MNXM728238; chebi:62787), C12H11N4O2*, charge 0, SMILES [*]N1C2=CC(C)=C(C)C=C2NC2=C1NC(=O)NC2=O
- O2 (MNXM735438; chebi:15379), O2, charge 0, SMILES O=O
EC numbers: 1.14.14.74 (albendazole monooxygenase (hydroxylating))

The same reaction in each source database:
- MetaCyc RXN-19052 (albendazole monooxygenase (hydroxylating)): albendazole + dioxygen + a reduced [NADPH-hemoprotein reductase] => hydroxyalbendazole + H2O + an oxidized [NADPH-hemoprotein reductase]
